Automatic matches of the figure's words to Homo sapiens gene names (unchecked): IL1B, NOS2, MT-CO2

Paper: PMC4948992
Pathway figure: Regulation of biomechanical signals by NFKB transcription factors in chondrocytes
